Regulation of sprouting angiogenesis enabled by commd9 Drer
GO-CAM causal activity model. Organism: Danio rerio.
Gene products: commd9

Activities:
1. activity of commd9 [mutant phenotype: PMID 42682314]
   is causally upstream of or within regulation of sprouting angiogenesis [mutant phenotype: PMID 42682314]